A KEGG ortholog group

[Pathways]
Peptidoglycan biosynthesis (map00550)
Metabolic pathways (map01100)

[Functional classification]
KEGG Orthology (KO) > Brite Hierarchies > Protein families: metabolism > Glycosyltransferases
KEGG Orthology (KO) > Brite Hierarchies > Protein families: metabolism > Peptidoglycan biosynthesis and degradation proteins
Enzymes > 2. Transferases > 2.4  Glycosyltransferases > 2.4.99  Transferring other glycosyl groups > 2.4.99.28  this ortholog
Glycosyltransferases > Polysaccharide > Bacterial polysaccharide (excluding LPS)
Peptidoglycan biosynthesis and degradation proteins > Peptidoglycan biosynthesis and degradation > Glycosyltransferase

The ortholog described above: peptidoglycan glycosyltransferase
KEGG ortholog K03814
Symbol: mtgA
EC: 2.4.99.28

[Genes in model organisms]
Escherichia coli K-12 MG1655: mtgA
Pseudomonas aeruginosa PAO1: PA0378

[Cross-references]
COG: COG0744
GO: 0008955
CAZy: GT51

[References]
Di Berardino M et al. The monofunctional glycosyltransferase of Escherichia coli is a member of a new class of peptidoglycan-synthesising enzymes. FEBS Lett 392:184-8 (1996) PMID:8772200
